Organism: Rattus norvegicus (Rat)

Member: Fructose-bisphosphate aldolase B, gene Aldob, UniProt P00884, EC 4.1.2.13
  beta-D-fructose 1,6-bisphosphate <=> D-glyceraldehyde 3-phosphate + dihydroxyacetone phosphate [RHEA:14729]
  beta-D-fructose 1-phosphate <=> D-glyceraldehyde + dihydroxyacetone phosphate [RHEA:30851]
  Location: Cytoplasm, cytosol. Cytoplasm, cytoskeleton, microtubule organizing center, centrosome, centriolar satellite
  Function: Catalyzes the aldol cleavage of fructose 1,6-biphosphate to form two triosephosphates dihydroxyacetone phosphate and D-glyceraldehyde 3-phosphate in glycolysis as well as the reverse stereospecific aldol addition reaction in gluconeogenesis. In fructolysis, metabolizes fructose 1-phosphate derived from the phosphorylation of dietary fructose by fructokinase into dihydroxyacetone phosphate and D-glyceraldehyde (By similarity). Acts as an adapter independently of its enzymatic activity, exerts a tumor suppressor role by stabilizing the ternary complex with G6PD and TP53 to inhibit G6PD activity and keep oxidative pentose phosphate metabolism in check (By similarity).
  Evidence for the pathway: by similarity
Member: Ketohexokinase, gene Khk, UniProt Q02974, EC 2.7.1.3
  beta-D-fructose + ATP => beta-D-fructose 1-phosphate + ADP + H(+) [RHEA:18145] PMID:8471037
  Regulation: Requires potassium. Inhibition by ADP.
  Function: Catalyzes the phosphorylation of the ketose sugar fructose to fructose-1-phosphate.
  Evidence for the pathway: curator inference (PMID:8471037)

Pathway: fructose metabolism (carbohydrate metabolism) in Rattus norvegicus (Rat).
